Secretion system apparatus protein SsaV (gene SSAV, UniProt B5FII7, HMDBP13481)

Organism: Salmonella enterica subsp. enterica serovar Dublin str. CT_02021853
Specific function: Component of Salmonella pathogenicity island 2 (SPI-2) type III secretion system, required for secretion of some type III-secreted effectors including the SpvB exotoxin.
Domains: FHIPEP (PF00771)

Associated metabolites:
Exotoxin

Pathways:
Bacterial secretion system (map03070)

Gene Ontology:
Biological process: protein secretion
Cellular component: plasma membrane; integral to membrane

References:
PMID 12438395, PMID 21602358